# NPY
Organism: Homo sapiens
Source: UniProt family, family

Members (6):
- NPY, PPY, PPY2P, PYY, PYY2, PYY3